demethylmenaquinol-8 biosynthesis II

Source: MetaCyc pathway diagram

Identifier: PWY-6262

Processes:
1. 1,4-dihydroxy-6-naphthoate + all-trans-octaprenyl diphosphate + H+ => diphosphate + CO2 + demethylmenaquinol-8
